beta-Elemene
KEGG compound C17094

## Properties
* Formula: C15H24
* Exact mass: 204.1878
* Mol weight: 204.35

## Cross-references
* CAS: 33880-83-0
* PubChem: 96023569
* ChEBI: 62854 62855
* KNApSAcK: C00007453
* J-GLOBAL: J308.554F
